Network: Cohesin dissociation in prophase
KEGG network element N01485, Homo sapiens
Type: Reference

[Definition]
SGO1+PP2A -| PLK1,AURKB,CDK1 -- STAG+CDCA5

[Steps]
1) SGO1+PP2A (SGO1+(PPP2CA, PPP2CB+PPP2R1A, PPP2R1B+PPP2R5A, PPP2R5B, PPP2R5C, PPP2R5D, PPP2R5E)) inhibits PLK1,AURKB,CDK1.
2) PLK1,AURKB,CDK1 binds STAG+CDCA5 (STAG1, STAG2+CDCA5).

[Genes]
SGO1; shugoshin 1 (GeneID 151648)
PPP2CA; protein phosphatase 2 catalytic subunit alpha (GeneID 5515)
PPP2CB; protein phosphatase 2 catalytic subunit beta (GeneID 5516)
PPP2R1A; protein phosphatase 2 scaffold subunit Aalpha (GeneID 5518)
PPP2R1B; protein phosphatase 2 scaffold subunit Abeta (GeneID 5519)
PPP2R5A; protein phosphatase 2 regulatory subunit B'alpha (GeneID 5525)
PPP2R5B; protein phosphatase 2 regulatory subunit B'beta (GeneID 5526)
PPP2R5C; protein phosphatase 2 regulatory subunit B'gamma (GeneID 5527)
PPP2R5D; protein phosphatase 2 regulatory subunit B'delta (GeneID 5528)
PPP2R5E; protein phosphatase 2 regulatory subunit B'epsilon (GeneID 5529)
PLK1; polo like kinase 1 (GeneID 5347)
AURKB; aurora kinase B (GeneID 9212)
CDK1; cyclin dependent kinase 1 (GeneID 983)
STAG1; stromal antigen 1 (GeneID 10274)
STAG2; stromal antigen 2 (GeneID 10735)
CDCA5; cell division cycle associated 5 (GeneID 113130)

[Network maps]
Chromosome cohesion and segregation (nt06512)

[References]
Boavida A et al. Functional Coupling between DNA Replication and Sister Chromatid Cohesion Establishment. Int J Mol Sci 22:2810 (2021) doi:10.3390/ijms22062810
Losada A. Cohesin in cancer: chromosome segregation and beyond. Nat Rev Cancer 14:389-93 (2014) doi:10.1038/nrc3743
